Candidate Homo sapiens genes, from OCR of the figure and alias matching: BCAT1, GLS, GOT1, GOT2

Caption: Glutamine and BCAA fuel TCA cycle. Green box: glutamine and BCAA pathway. In the mitochondria, glutamine is converted in glutamate by Gls and then αKG to fuel TCA cycle. Catabolism of BCAA by BCAT1 produces cytosolic Glu. The resulting BCKA fuel the TCA cycle via acetyl-CoA or are converted into propionyl-CoA, which enters the TCA cycle producing succinyl-COa (SucCoA). Purple box: glutamate-aspartate transporter. In the cytosol, OAA is converted into malate, which is then imported into the mitochondria by OCG in exchange for αKG. In the mitochondria, malate is reconverted in OAA, which in turn is transformed into aspartate by GOT2. GOT2 also produces αKG, which is used to exchange malate from the cytosol to the mitochondria. AGC1/2 simultaneously transports glutamate from the cytosol to the mitochondrial matrix, whereas exporting aspartate from the matrix to the cytosol. In the cytosol, OAA and glutamate are regenerated by GOT1. Silver box label enzymes. Template created with BioRender.com. AGC1/2 = Aspartate/glutamate carrier 1 and 2; BCAA = branched-chain amino acid; BCAT1 = BCAA transaminase 1; BCKA = branched chain keto acids; Gls = glutaminase; Glu = glutamate; GOT2 = glutamic-oxaloacetic transaminase 2; OAA = oxaloacetate; OCG = 2-oxoglutarate carrier; TCA = tricarboxylic acid; αKG = α-ketoglutarate.
Paper: Metabolic Regulation of Hematopoietic Stem Cells. Claudia Morganti, et al. Hemasphere. 2022 Jul;6(7):e740. PMC9242402, F4
Pathway figure: Metabolic Regulation of Hematopoietic Stem Cells
